Setd1b (MGI:MGI:2652820)
GO-CAM causal activity model. Organism: Mus musculus.

Other statements:
- Setd1b (located in nucleus (part of inner cell mass)) [direct assay: PMID 24550110]
- Setd1b (located in nucleus (part of trophectoderm)) [direct assay: PMID 24550110]